L-valine biosynthesis in Trichlorobacter lovleyi (strain ATCC BAA-1151 / DSM 17278 / SZ) (Geobacter lovleyi)

Class: Amino-acid biosynthesis

Sub-pathway: L-valine from pyruvate
Step 2 of 4: Ketol-acid reductoisomerase (NADP(+)), gene ilvC (Glov_2501), UniProt B3E5X4, EC 1.1.1.86
  (2R)-2,3-dihydroxy-3-methylbutanoate + NADP(+) = (2S)-2-acetolactate + NADPH + H(+) [RHEA:22068]
  (2R,3R)-2,3-dihydroxy-3-methylpentanoate + NADP(+) = (S)-2-ethyl-2-hydroxy-3-oxobutanoate + NADPH + H(+) [RHEA:13493]
  Cofactors: Mg(2+)
  Function: Involved in the biosynthesis of branched-chain amino acids (BCAA). Catalyzes an alkyl-migration followed by a ketol-acid reduction of (S)-2-acetolactate (S2AL) to yield (R)-2,3-dihydroxy-isovalerate. In the isomerase reaction, S2AL is rearranged via a Mg-dependent methyl migration to produce 3-hydroxy-3-methyl-2-ketobutyrate (HMKB). In the reductase reaction, this 2-ketoacid undergoes a metal-dependent reduction by NADPH to yield (R)-2,3-dihydroxy-isovalerate.
  Evidence for the pathway: by sequence model
Step 3 of 4: Dihydroxy-acid dehydratase, gene ilvD (Glov_2505), UniProt B3E5X8, EC 4.2.1.9
  (2R)-2,3-dihydroxy-3-methylbutanoate => 3-methyl-2-oxobutanoate + H2O [RHEA:24809]
  (2R,3R)-2,3-dihydroxy-3-methylpentanoate => (S)-3-methyl-2-oxopentanoate + H2O [RHEA:27694]
  Cofactors: [2Fe-2S] cluster, Mg(2+)
  Function: Functions in the biosynthesis of branched-chain amino acids. Catalyzes the dehydration of (2R,3R)-2,3-dihydroxy-3-methylpentanoate (2,3-dihydroxy-3-methylvalerate) into 2-oxo-3-methylpentanoate (2-oxo-3-methylvalerate) and of (2R)-2,3-dihydroxy-3-methylbutanoate (2,3-dihydroxyisovalerate) into 2-oxo-3-methylbutanoate (2-oxoisovalerate), the penultimate precursor to L-isoleucine and L-valine, respectively.
  Evidence for the pathway: by sequence model
